Organism: Homo sapiens
Assembly: Heterodimer

Components:
- heme (CHEBI:30413), 1 copy
- GUCY1A2 (Guanylate cyclase soluble subunit alpha-2, UniProt P33402), 1 copy
- GUCY1B1 (Guanylate cyclase soluble subunit beta-1, UniProt Q02153), 1 copy

EC: 4.6.1.2
Rhea reactions: RHEA:13665
Reactome: R-HSA-392012
hu.MAP: huMAP3_02456.1
Evidence: biological system reconstruction evidence based on paralogy evidence used in manual assertion (ECO:0005546)
References: PMID 23505436, PMID 2466984

Complex: Soluble guanylate cyclase complex, SGCalpha2-SGCbeta1 variant
Complex Portal accession: CPX-2860

Catalyses the the conversion of GTP to the secondary messenger cyclic GMP in response to nitric oxide.

Properties: The haem binding domain H-NOX of GUCY1B1 serves as a sensor of NO which binds to the prosthetic haem group, inducing a conformational change which propagates the signal and results in greatly increased cGMP production by the complex. The catalytic domains associate in a head to tail orientation; conserved residues involved in substrate binding and catalysis are distributed between the two subunits.

Gene Ontology: nitric oxide-cGMP-mediated signaling pathway (GO:0038060); guanylate cyclase activity (GO:0004383); guanylate cyclase complex, soluble (GO:0008074)